Reaction: H2O + Carbon monoxide + 1,2-Naphthoquinone-4-sulfonic acid <-> CO2 + 1,2-Dihydroxynaphthalene-4-sulfonic acid (SABIO-RK)
MetaNetX Reaction: MNXR172921

Also curated for: Oligotropha carboxidovorans EC 1.2.5.3 aerobic carbon monoxide dehydrogenase (PMID 21275368).